An enzyme class
Reactions measured:
- H+ + NADPH + D-Galactose <-> NADP+ + Galactitol
- NADP+ + L-Gulonate <-> H+ + NADPH + D-Glucuronate
- H+ + NADPH + Glyceraldehyde <-> NADP+ + Glycerol
- NADP+ + Glycerol <-> H+ + NADPH + D-Glyceraldehyde
- NADP+ + Xylitol <-> H+ + NADPH + D-Xylose
- H+ + NADPH + D-Glucose <-> NADP+ + D-Sorbitol
- H+ + NADPH + p-Nitrobenzaldehyde <-> NADP+ + p-Nitrobenzyl alcohol
- H+ + NADPH + Pyridine-3-aldehyde <-> NADP+ + 3-Pyridinemethanol
- H+ + NADPH + m-Nitrobenzaldehyde <-> NADP+ + m-Nitrobenzyl alcohol
- H+ + NADPH + Benzaldehyde <-> NADP+ + Benzyl alcohol
- H+ + NADPH + 4-Chlorobenzaldehyde <-> NADP+ + p-Chlorobenzyl alcohol

EC 1.1.1.19, glucuronate reductase (SABIO-RK enzyme)
Other names: NADP-L-gulonate dehydrogenase; D-glucuronate dehydrogenase; L-gulonate:NADP+ 6-oxidoreductase; aldehyde reductase; L-hexonate:NADP dehydrogenase; TPN-L-gulonate dehydrogenase; aldehyde reductase II; D-glucuronate reductase; L-glucuronate reductase (incorrect)
Class: Oxidoreductases > Acting on the CH-OH group of donors > With NAD(+) or NADP(+) as acceptor